Apomorphine
Caenorhabditis elegans, Comparative Toxicogenomics Database, MeSH D001058

Interactions in context:
- [Apomorphine co-treated with Ivermectin] results in increased activity of [GLC-1 protein binds to GLC-2 protein] (PMID 17408576)

Effects on cell and tissue processes:
- [[Apomorphine co-treated with Ivermectin] results in increased activity of [GLC-1 protein binds to GLC-2 protein]] which affects adult locomotory behavior, in Corpus Striatum (PMID 17408576)
